Target: PDF
Organism: Homo sapiens
Identifier: Q9HBH1
Protein name: Peptide deformylase, mitochondrial

Regulation collected from pathway and interaction resources:
- TP53 (Cellular tumor antigen p53) induces transcription of PDF [ExTRI, NTNU.Curated; PMID 19100681]
- Small molecules without a cited paper, each acts on PDF: 148121 [CancerDrugsDB]

Intercellular roles and location: intracellular